Pathway: lactose degradation
Organism: Streptococcus pneumoniae (strain ATCC BAA-255 / R6)

Class: Carbohydrate metabolism

Sub-pathway: D-galactose 6-phosphate and beta-D-glucose from lactose 6-phosphate
Step 1 of 1: 6-phospho-beta-galactosidase 1, gene lacG1 (spr0424), UniProt Q8DQZ1, EC 3.2.1.85
  a 6-phospho-beta-D-galactoside + H2O = D-galactose 6-phosphate + an alcohol [RHEA:24568]
  Evidence for the pathway: by sequence model
Step 1 of 1: 6-phospho-beta-galactosidase 2, gene lacG2 (spr1069), UniProt Q8DPP6, EC 3.2.1.85
  a 6-phospho-beta-D-galactoside + H2O = D-galactose 6-phosphate + an alcohol [RHEA:24568]
  Evidence for the pathway: by sequence model
